A biochemical reaction

Equation:
D-Glucose + Ubiquinone <=> D-Glucono-1,5-lactone + Ubiquinol

Compounds:
D-Glucose (C00031, C6H12O6)
D-Glucono-1,5-lactone (C00198, C6H10O6)
Ubiquinol (C00390, C14H20O4(C5H8)n)
Ubiquinone (C00399, C14H18O4(C5H8)n)

Substrate-product pairs:
Ubiquinol / Ubiquinone (RC00061)
D-Glucose / D-Glucono-1,5-lactone (RC00066)

Pathways:
Pentose phosphate pathway (map00030)
Metabolic pathways (map01100)
Biosynthesis of secondary metabolites (map01110)

The reaction described above: D-glucose:ubiquinone oxidoreductase
KEGG reaction R06620

Enzymes:
1.1.99.18 cellobiose dehydrogenase (acceptor) (EC 1.1.5.2)

Orthologs:
quinoprotein glucose dehydrogenase (gcd, K00117): E. coli gcd

Cross-references:
RHEA: 22155
